Pathway figure: APR signaling pathway is associated with ozone exposure and bacterial infection
Paper: Differential Effects of Human SP-A1 and SP-A2 on the BAL Proteome and Signaling Pathways in Response to Klebsiella pneumoniae and Ozone Exposure. Guirong Wang, et al. Front Immunol. 2019;10:561. PMC6443908, F7
Candidate Homo sapiens genes, from OCR of the figure and alias matching: TCF3, TCF4, APOH, ELK1, HAMP, AMBP, AHSG

Caption: The APR signaling pathway is associated with ozone exposure and bacterial infection. A total of 36 proteins were identified in this study and were used for Ingenuity Pathway Analysis. The canonical “APR signaling” pathway was found to be associated with these proteins (p < 4.17E-11). An example of the comparison among SP-A genotypes is shown for the SP-A2M_FA vs. KOM_FA comparison where proteins with increases in (>25%) expression are shown in red, proteins with decreases (>-25%) are shown in green, and proteins with changes <25% are shown in gray. ERK1/2 and NF-IL6 in the pathway are indicated with red arrows.
